Fatty acid reduction for biolumincescence in Aliivibrio fischeri (strain ATCC 700601 / ES114) (Vibrio fischeri)

Class: Lipid metabolism

Member: Acyl transferase, gene luxD (VF_A0922), UniProt Q5DZ04, EC 2.3.1.-
  Function: Acyl transferase is part of the fatty acid reductase system required for aldehyde biosynthesis; it produces fatty acids for the luminescent reaction.
  Evidence for the pathway: by sequence model
